ModelSEED biochemistry: compounds

halocynthiaxanthin (cpd33799): formula C40H56O4, charge 0, mass 600.88; SMILES C\C(C=C=C1[C@@H](C)C[C@@H](O)CC1(C)C)=C/C=C/C(C)=C/C=C/C=C(C)/C=C/C=C(\C)C(=O)C[C@@]12O[C@]1(C)C[C@@H](O)CC2(C)C; InChIKey DPSFYAJXEJXVTR-DBSDNOPISA-N; MetaCyc CPD-20692
deuteroheme (cpd33800): formula C30H26FeN4O4, charge -2, mass 562.407; SMILES CC1=CC2=Cc3c(C)c(CCC(=O)[O-])c4[n]3[Fe-2]35[n]6c(cc(C)c6=CC6=[N+]3C(=C4)C(CCC(=O)[O-])=C6C)=CC1=[N+]25; InChIKey KSKUTEJBGKKMSY-RWRCOHKGSA-L; MetaCyc CPD-19711
methyltoxoflavin (cpd33801): formula C8H9N5O2, charge 0, mass 207.191; SMILES Cc1nc2c(=O)n(C)c(=O)nc-2n(C)n1; InChIKey CPXHNWKHOFNPDO-UHFFFAOYSA-N; MetaCyc CPD-21057
alpha-D-glucopyranose-(1->6)-alpha-D-fructofuranose (cpd33803): formula C12H22O11, charge 0, mass 342.299; SMILES OC[C@H]1O[C@H](OC[C@H]2O[C@@](O)(CO)[C@@H](O)[C@@H]2O)[C@H](O)[C@@H](O)[C@@H]1O; InChIKey PVXPPJIGRGXGCY-DJHAAKORSA-N; synonyms alpha-palatinose; MetaCyc CPD-20123
(S)-S-adenosyl-L-methionine (cpd33804): formula C15H23N6O5S, charge 1, mass 399.444; SMILES C[S@@+](CC[C@H]([NH3+])C(=O)[O-])C[C@H]1O[C@@H](n2cnc3c(N)ncnc32)[C@H](O)[C@@H]1O; InChIKey MEFKEPWMEQBLKI-FCKMPRQPSA-O; MetaCyc CPD-20699
beta-Xyl-(1->3)-D-GalA (cpd33805): formula C11H17O11, charge -1, mass 325.249; SMILES O=C([O-])[C@H]1OC(O)[C@H](O)[C@@H](O[C@@H]2OC[C@@H](O)[C@H](O)[C@H]2O)[C@H]1O; InChIKey KHUHHRGROFQXMG-QQLIWMRESA-M; synonyms beta-xylosyl-(1->3)-D-galacturonate; MetaCyc CPD-21405; reaction: 2 H2O + Xylogalacturonan <=> D-Galacturonate + beta-Xyl-(1->3)-D-GalA (rxn44777)
beta-D-allopyranose (cpd33806): formula C6H12O6, charge 0, mass 180.157; SMILES OC[C@H]1O[C@@H](O)[C@H](O)[C@H](O)[C@@H]1O; InChIKey WQZGKKKJIJFFOK-QZABAPFNSA-N; synonyms D-ALLOPYRANOSE; WURCS=2.0/1,1,0/[a2222h-1b_1-5]/1/; MetaCyc CPD-15628; ChEBI 40656; reaction: beta-D-allopyranose <=> beta-D-allofuranose (rxn46120)
lampranthin I (cpd33809): formula C33H31N2O15, charge -1, mass 695.612; SMILES O=C(C=Cc1ccc(O)cc1)OC[C@H]1O[C@@H](Oc2cc3c(cc2O)[N+](=CC=C2C=C(C(=O)[O-])[NH2+][C@H](C(=O)[O-])C2)[C@@H](C(=O)[O-])C3)[C@H](O)[C@@H](O)[C@@H]1O; InChIKey QVBBGNGHCPNDTD-DJRAKMMLSA-M; MetaCyc CPD-15300; reaction: Betanin + 1-O-coumaroyl-beta-D-glucose <=> D-Glucose + lampranthin I (rxn42939)
4,7-phenanthroline (cpd33810): formula C12H8N2, charge 0, mass 180.209; SMILES c1cnc2ccc3ncccc3c2c1; InChIKey DATYUTWESAKQQM-UHFFFAOYSA-N; MetaCyc CPD-19546
core oligosaccharide-lipid A (E. coli R4 core type) (cpd33812): formula C161H280N2O88P4, charge -10, mass 3775.838; SMILES CCCCCCCCCCCCCC(=O)O[C@H](CCCCCCCCCCC)CC(=O)O[C@@H]1[C@@H](NC(=O)C[C@@H](CCCCCCCCCCC)OC(=O)CCCCCCCCCCC)[C@H](OC[C@H]2O[C@H](OP(=O)([O-])[O-])[C@H](NC(=O)C[C@H](O)CCCCCCCCCCC)[C@@H](OC(=O)C[C@H](O)CCCCCCCCCCC)[C@@H]2O)O[C@H](CO[C@]2(C(=O)[O-])C[C@@H](O[C@]3(C(=O)[O-])C[C@@H](O)[C@@H](O)[C@@H]([C@H](O)CO)O3)[C@@H](O[C@H]3O[C@H]([C@@H](O)CO)[C@@H](OP(=O)([O-])[O-])[C@H](O[C@@H]4O[C@H]([C@H](O)CO[C@H]5O[C@H]([C@@H](O)CO)[C@@H](O)[C@H](O)[C@@H]5O)[C@@H](OP(=O)([O-])[O-])[C@H](O[C@H]5O[C@H](CO)[C@@H](O)[C@H](O[C@H]6O[C@H](CO)[C@H](O[C@@H]7O[C@H](CO)[C@@H](O)[C@H](O)[C@H]7O)[C@H](O)[C@H]6O[C@H]6O[C@H](CO)[C@H](O)[C@H](O)[C@H]6O[C@H]6O[C@H](CO)[C@H](O)[C@H](O)[C@H]6O)[C@H]5O)[C@@H]4O)[C@@H]3O)[C@@H]([C@H](O)CO)O2)[C@H]1OP(=O)([O-])[O-]; InChIKey XMPXCXGTAJEJLI-WSQRHZSMSA-D; synonyms lipid A-core oligosaccharide (E. coli R4 core type); MetaCyc CPD-21357
6-deoxy-N- acetylglucosamine (cpd33813): formula C8H15NO5, charge 0, mass 205.21; SMILES CC(=O)N[C@@H]1[C@@H](O)[C@H](O)[C@@H](C)O[C@@H]1O; InChIKey XOCCAGJZGBCJME-LRLCYJNCSA-N; synonyms N-acetyl-alpha-D-quinovosamine; QuiNAc; MetaCyc CPD-15695
seychellene (cpd33814): formula C15H24, charge 0, mass 204.355; SMILES C=C1C2CCC3(C)C(C2)C(C)CCC13C; InChIKey QQWUXXGYAQMTAT-UHFFFAOYSA-N; MetaCyc CPD-14510; reaction: Farnesyldiphosphate <=> PPi + seychellene (rxn42026)
beta-maltose 6'-phosphate (cpd33815): formula C12H21O14P, charge -2, mass 420.263; SMILES O=P([O-])([O-])OC[C@H]1O[C@H](O[C@H]2[C@H](O)[C@@H](O)[C@H](O)O[C@@H]2CO)[C@H](O)[C@@H](O)[C@@H]1O; InChIKey ITPHOIFCAFNCLL-QUYVBRFLSA-L; MetaCyc CPD-15983; reaction: H+ [inside] + Maltose [outside] + PTSH-PHOSPHORYLATED [inside] <=> Protein-Histidines [inside] + beta-maltose 6'-phosphate [inside] (rxn44979)
sucrose-2,4-diisovalerate (cpd33816): formula C22H38O13, charge 0, mass 510.534; SMILES CC(C)CC(=O)O[C@H]1[C@@H](O[C@]2(CO)O[C@H](CO)[C@@H](O)[C@@H]2O)O[C@H](CO)[C@@H](OC(=O)CC(C)C)[C@@H]1O; InChIKey PXAITRVCWWHJEA-VRYDHRQHSA-N; synonyms 2,4-di(3-methylbutanoyl)sucrose; 2,4-di(isovaleryl)sucrose; MetaCyc CPD-19120; reaction: Isovaleryl-CoA + sucrose mono-4-isovalerate <=> CoA + sucrose-2,4-diisovalerate (rxn57256)
armillarikin (cpd33818): formula C24H29ClO7, charge 0, mass 464.942; SMILES COc1cc(O)c(C(=O)O[C@@H]2C[C@]3(C)[C@@H]4[C@H](C=C(C=O)[C@]23O)CC(C)(C)[C@@H]4O)c(C)c1Cl; InChIKey LNEWYAZEAYTKQI-UEXMDZLUSA-N; MetaCyc CPD-20202
3-dehydro-6-deoxy-alpha-D-mannose (cpd33819): formula C6H10O5, charge 0, mass 162.142; SMILES C[C@H]1O[C@H](O)[C@@H](O)C(=O)[C@@H]1O; InChIKey FYGMFKJSVRUFSQ-DKRDYVQOSA-N; synonyms 3-dehydro-6-deoxymannose; 3-keto-6-deoxymannose; MetaCyc CPD-17214
IPC-4 (C26) (cpd33820): formula C50H99NO14P, charge -1, mass 969.304; SMILES CCCCCCCCCCCCCCCCCCCCCCC[C@@H](O)[C@H](O)C(=O)N[C@@H](COP(=O)([O-])O[C@@H]1[C@H](O)[C@H](O)[C@@H](O)[C@H](O)[C@H]1O)[C@H](O)[C@H](O)CCCCCCCCCCCCCC; InChIKey BUJDESZERWRJFC-QMPYUXPBSA-M; synonyms IPC-D (C26); Ins-1-P-Cer(t18:0/2,3-OH-26:0); inositol phosphoceramide D (C26); inositol-P-ceramide D (18:0/26:0); inositol-P-ceramide D (C26); MetaCyc CPD-16383
sucrose-2-(2-methyl)butyryl-4-(2-methyl)butyryl-3-(4-methyl)hexanoyl-6-isobutyrate (cpd33821): formula C33H56O15, charge 0, mass 692.796; SMILES CCC(C)C(=O)O[C@H]1[C@@H](O[C@]2(CO)O[C@H](CO)[C@@H](O)[C@@H]2O)O[C@H](COC(=O)C(C)C)[C@@H](OC(=O)C(C)CC)[C@@H]1OC(=O)CCCC(C)C; InChIKey SUIMCTAIUDUMJF-GXJRYFRBSA-N; synonyms 2,4-di(2-methyl)butanoyl-3-(5-methyl)hexanoyl-6-isobutanoyl-sucrose; MetaCyc CPD-20298; reaction: Isobutyryl-CoA + sucrose-2-(2-methyl)butyryl-4-(2-methyl)butyryl-3-(5-methyl)hexanoate <=> CoA + sucrose-2-(2-methyl)butyryl-4-(2-methyl)butyryl-3-(4-methyl)hexanoyl-6-isobutyrate (rxn58591)
(S)-3-chloro-1-phenyl-1-propanol (cpd33823): formula C9H11ClO, charge 0, mass 170.638; SMILES O[C@H](CCCl)c1ccccc1; InChIKey JZFUHAGLMZWKTF-SECBINFHSA-N; MetaCyc CPD-15524; reaction: NADP + (S)-3-chloro-1-phenyl-1-propanol <=> NADPH + H+ + 3-chloro-1-phenyl-1-propanone (rxn44957)
(-)-gallocatechin gallate (cpd33824): formula C22H18O11, charge 0, mass 458.378; SMILES O=C(O[C@@H]1Cc2c(O)cc(O)cc2O[C@H]1c1cc(O)c(O)c(O)c1)c1cc(O)c(O)c(O)c1; InChIKey WMBWREPUVVBILR-NQIIRXRSSA-N; synonyms (-)-gallocatechin-3-O-gallate; (-)-gallocatechol gallate; MetaCyc CPD-16531; reaction: Epigallocatechin 3-gallate <=> (-)-gallocatechin gallate (rxn47341)
selina-4(15),7(11)-diene (cpd33826): formula C15H24, charge 0, mass 204.355; SMILES C=C1CCC[C@]2(C)CCC(=C(C)C)C[C@@H]12; InChIKey RMZHSBMIZBMVMN-LSDHHAIUSA-N; synonyms (4aR,8aS)-4a-methyl-1-methylidene-7-(propan-2-ylidene)decahydronaphthalene; (4aR-trans)-Decahydro-4a-methyl-1-methylene-7-(1-methylethylidene)naphthalene; Eudesma-4(14),7(11)-diene; Selina-4(14),7(11)-diene; MetaCyc CPD-20249; ChEBI 138051; reaction: Farnesyldiphosphate => PPi + selina-4(15),7(11)-diene (rxn41432)
L-leucyl-L-valine (cpd33827): formula C11H22N2O3, charge 0, mass 230.306; SMILES CC(C)C[C@H]([NH3+])C(=O)N[C@H](C(=O)[O-])C(C)C; InChIKey MDSUKZSLOATHMH-IUCAKERBSA-N; synonyms Leu-Val; MetaCyc CPD-20385
sucrose 2-acetyl-4-isovaleroyl-3'-isovalerate (cpd33829): formula C24H40O14, charge 0, mass 552.572; SMILES CC(=O)O[C@H]1[C@@H](O[C@]2(CO)O[C@H](CO)[C@@H](O)[C@@H]2OC(=O)CC(C)C)O[C@H](CO)[C@@H](OC(=O)CC(C)C)[C@@H]1O; InChIKey UBSDUIHNMKDFKN-GDUVRQPOSA-N; synonyms 2-acetyl-4-isovaleroyl-3'-isovaleroyl-sucrose; sucrose 2-acetyl-4-isovaleroyl-3'-isovaleric acid; MetaCyc CPD-19619
apicidin E (cpd33831): formula C34H51N5O5, charge 0, mass 609.807; SMILES CCCCCCCC[C@@H]1NC(=O)[C@H]2CCCCN2C(=O)[C@H](C(C)CC)NC(=O)[C@H](Cc2cn(OC)c3ccccc23)NC1=O; InChIKey VEHCGISFDXGKBI-WXRZMPEBSA-N; MetaCyc CPD-17962
sucrose-2-(2-methyl)butyryl-4-isovalerate (cpd33832): formula C22H38O13, charge 0, mass 510.534; SMILES CCC(C)C(=O)O[C@H]1[C@@H](O[C@]2(CO)O[C@H](CO)[C@@H](O)[C@@H]2O)O[C@H](CO)[C@@H](OC(=O)CC(C)C)[C@@H]1O; InChIKey BIMGNTRBILHUMN-YZUJIJTHSA-N; synonyms 2-(2-methyl)butanoyl-4-isovaleroyl-sucrose; MetaCyc CPD-20292
5,6-dihydroxy-2-(4-hydroxyphenyl)-7-methoxy-3,4- (cpd33834): formula C16H14O6, charge 0, mass 302.283; SMILES COc1cc2c(c(O)c1O)C(=O)C[C@@H](c1ccc(O)cc1)O2; InChIKey NTPLIZCSFKSXCB-NSHDSACASA-N; synonyms carthamidin-7-methyl ether; MetaCyc CPD-15634; reaction: O2 + Sakuranetin + Reduced flavin <=> H2O + H+ + Flavin + 5,6-dihydroxy-2-(4-hydroxyphenyl)-7-methoxy-3,4- (rxn47560)
(3Z)-dec-3-enoate (cpd33836): formula C10H17O2, charge -1, mass 169.243; SMILES CCCCCC/C=C\CC(=O)[O-]; InChIKey CPVUNKGURQKKKX-FPLPWBNLSA-M; synonyms cis-3,4-dehydrodecanoate; MetaCyc CPD-17126
phosphatidylglycerolphosphate (1-cis-vaccenoyl, 2-palmitoleoyl) (cpd33838): formula C40H73O13P2, charge -3, mass 823.956; SMILES CCCCCC/C=C\CCCCCCCCCC(=O)OC[C@H](COP(=O)([O-])OC[C@@H](O)COP(=O)([O-])[O-])OC(=O)CCCCCCC/C=C\CCCCCC; InChIKey SYBAZHBYRWUAOG-GFJSAGKOSA-K; MetaCyc CPD-18399
2-[(2E)-3-phenylprop-2-enamido]acetate (cpd33840): formula C11H10NO3, charge -1, mass 204.205; SMILES O=C([O-])CNC(=O)/C=C/c1ccccc1; InChIKey YAADMLWHGMUGQL-VOTSOKGWSA-M; synonyms N-(cinnamoyl)glycine; cinnamoylglycine; MetaCyc CPD-16824; reaction: Glycine + Cinnamoyl-CoA <=> CoA + H+ + 2-[(2E)-3-phenylprop-2-enamido]acetate (rxn47882)
coelenterazine m (cpd33843): formula C27H21N3O3, charge 0, mass 435.481; SMILES O=C1CC=c2c(cc3c2nc(Cc2ccccc2)c2nc(Cc4ccc(O)cc4)c(O)n23)C1; InChIKey VODDGLWFGGKWRP-UHFFFAOYSA-N; MetaCyc CPD-20233
reduced coenzyme F420-1 (cpd33844): formula C24H28N4O15P, charge -3, mass 643.477; SMILES C[C@H](OP(=O)([O-])OC[C@@H](O)[C@@H](O)[C@@H](O)CN1c2cc(O)ccc2Cc2c1[nH]c(=O)[nH]c2=O)C(=O)N[C@@H](CCC(=O)[O-])C(=O)[O-]; InChIKey DMICLQAOWNFPQB-LADHFWMSSA-K; synonyms N-{N-[O-(7,8-didemethyl-8-hydroxy-1,5-dihydro-5-deazariboflavin phospho)-(S)-lactyl]-gamma-L-glutamyl}-L-glutamate; reduced factor 420-1; reduced factor F420-1; MetaCyc CPD-17241
6-(glutathion-S-yl)-2-methylhydroquinone (cpd33845): formula C17H22N3O8S, charge -1, mass 428.436; SMILES Cc1cc(O)cc(SC[C@H](NC(=O)CC[C@H]([NH3+])C(=O)[O-])C(=O)NCC(=O)[O-])c1O; InChIKey CGHFSBDRIVGZLL-QWRGUYRKSA-M; synonyms GS-MHQ; GS-methylhydroquinone; MetaCyc CPD0-2511; reaction: 1,4-dihydroxy-2-methylbenzene => GSH + 6-(glutathion-S-yl)-2-methylhydroquinone (rxn40614)
N4-aminocytidine (cpd33846): formula C11H16N2O5, charge 0, mass 257.246; SMILES CN=C1C=CC([C@@H]2O[C@H](CO)[C@@H](O)[C@H]2O)C(=O)N1; InChIKey MXZQNOYWQIUYEF-BUJLDCKXSA-N; synonyms N4-methylcytidine; MetaCyc CPD0-2496
4-butanethiol (cpd33847): formula C4H10S, charge 0, mass 90.183; SMILES CCCCS; InChIKey WQAQPCDUOCURKW-UHFFFAOYSA-N; synonyms butane-1-thiol; butanethiol; MetaCyc CPD-21536
5,8-dihydroxy-1,4-naphthoquinone (cpd33848): formula C10H6O4, charge 0, mass 190.155; SMILES O=C1C=CC(=O)c2c(O)ccc(O)c21; InChIKey RQNVIKXOOKXAJQ-UHFFFAOYSA-N; synonyms 5,8-dihydroxynaphthalene-1,4-dione; naphthazarin; MetaCyc CPD-19245
(-)-asarinin (cpd33849): formula C20H18O6, charge 0, mass 354.359; SMILES c1cc2c(cc1[C@H]1OC[C@@H]3[C@H]1CO[C@H]3c1ccc3c(c1)OCO3)OCO2; InChIKey PEYUIKBAABKQKQ-FQZPYLGXSA-N; MetaCyc CPD-19803